Kinetic measurements of one enzymatic reaction
Solanum tuberosum: sucrose synthase (EC 2.4.1.13).
  forward direction; rate law Michaelis-Menten; recombinant; pH 8, 30 °C; Km(D-Lyxose) 0.1257 M, kcat/Km(D-Lyxose) 20 M^-1 s^-1, kcat 2.3 s^-1, Vmax 5.833e-06 katal g^-1, concentration(UDP-D-glucose) 0.001 M

Reaction: UDP-D-glucose + D-Lyxose <-> UDP + alpha-D-Glucopyranosyl-alpha-D-lyxopyranoside (SABIO-RK)